MERIGOUT_CO(NH2)2_NH4NO3_ROOT_DN
Arabidopsis thaliana, PlantGSEA

Downregulated in root between [CO(NH2)2]- and [NH4NO3]-Arabidopsis grown plants (reference). (TableS1 PubmedID:18508958)

Urea is the major nitrogen (N) form supplied as fertilizer in agriculture, but it is also an important N metabolite in plants. Urea transport and assimilation were investigated in Arabidopsis (Arabidopsis thaliana). Uptake studies using 15N-labeled urea demonstrated the capacity of Arabidopsis to absorb urea and that the urea uptake was regulated by the initial N status of the plants. Urea uptake was stimulated by urea but was reduced by the presence of ammonium nitrate in the growth medium. N deficiency in plants did not affect urea uptake. Urea exerted a repressive effect on nitrate influx, whereas urea enhanced ammonium uptake. The use of [15N]urea and [15N]ammonium tracers allowed us to show that urea and ammonium assimilation pathways were similar. Finally, urea uptake was less efficient than nitrate uptake, and urea grown-plants presented signs of N starvation. We also report the first analysis, to our knowledge, of Arabidopsis gene expression profiling in response to urea. Our transcriptomic approach revealed that nitrate and ammonium transporters were transcriptionally regulated by urea as well as key enzymes of the glutamine synthetase-glutamate synthase pathway. atDUR3, a high-affinity urea transporter in Arabidopsis, was strongly up-regulated by urea. Moreover, our transcriptomic Data suggest that other genes are also involved in urea influx

Authors: Liming Lai and Xijin Ge
Collection: Literature

Genes (370):
ASN2, AT5G19970, CLA1, BAT5, AT3G25790, CIPK23, AT4G39780, AT1G80380, SWEET12, AT2G47550, TDT, PRS3, KT1, AT3G53100, GAMMA-TIP, NIA1, GASA5, AT3G60750, AT5G10210, SLAH3, AT4G33870, GRP9, PYL4, SOT17, cwINV6,
BOR1, AT4G08850, AT3G12340, SOT18, ARR9, AT3G54500, IOS1, NIC3, AT5G41670, GA3OX1, AT2G43760, PMT6, NAMT1, AT3G05950, PHB, BOP2, UMAMIT27, DIR5, AOC4, AT4G31330, ZIP3, SIGE, AT1G56220, ROT3, CB5-C,
AT1G20070, AGT, ARF1A1C, SIR, AT4G19410, AT1G25230, MSRB5, GLP9, IPT3, SAG21, CYP705A1, FLS5, AK3, UMAMIT31, LEA3, PIP1B, LAC11, FAD2, AT2G31610, JAL34, AT5G52790, AT1G55450, APR1, GSTF11, AT3G23570,
SPL10, MYB34, AT1G10340, NRAMP1, GDH1, AT2G33850, AT5G44530, RFNR2, GSTF2, AT3G03990, AT1G73920, CBP60G, AT3G61420, TPS11, AT1G78830, AT5G61660, SKOR, AT5G05960, EBF1, EMB1075, SULTR1;2, PSY1R, XSP1, AT1G19900, CuAO1,
AT3G49070, IPT5, PIRL5, GTR1, MOT1, AT1G59740, AT4G10080, AT5G48430, TPS10, AT5G10580, DOT1, CLC-A, AT5G45310, MLO12, AT1G19600, AT3G61820, STP4, GGP1, BGLU44, NAC003, TBL36, XTH15, STY46, TIP1;3, AT1G21440,
AT4G05230, AT2G22122, AT4G10070, AT4G02850, UMAMIT28, AT1G73600, AT4G19750, AT2G16900, AT2G45180, SBT4.12, GOX2, AT1G67865, APT2, CYP79B3, UGT74B1, AT5G19110, ZFP4, AKN2, PLP9, AT3G45160, ABCG14, NAC080, IMS2, TGA1, AT1G52060,
HB52, MYB51, JR1, AT3G26720, APS1, SAD2, AT3G16560, AT3G45680, AT3G03040, AT2G37900, AT1G15290, AT1G73885, HSC70-1, ARC5, GTR2, AT4G25835, CCA1, AT2G44380, AT1G45015, CYP83A1, PME1, IMD2, AT5G47390, ACA4, AT2G44240,
MSRB4, TRA2, AT3G12880, AT1G33340, SEOR1, RD28, SPP2, AT3G18280, AAE3, LBD39, UMAMIT22, ATLP-1, AT5G62720, AT3G58610, AT3G01175, AT3G25190, ATCTH, KLCR1, AT5G56100, BT2, ASA1, XTH4, WOL, AT2G25450, TPPB,
ACA.l, CLE4, AT1G25550, AT3G10750, GLYI4, TIP2;3, AT2G37130, bZIP3, TIP2, CHLM, RR3, HHP3, AT4G22610, CYP79F2, AT3G18773, SNRK2-8, THI1, AT5G59080, AT4G13620, EXL4, AT5G06800, NIR1, AT1G49500, PYK10, AT2G30615,
AT1G78860, G6PD2, IP5PII, PIP2E, SULTR4;1, AT2G30780, NRT1.1, AT5G48540, ABCG30, TIP2;2, CYP710A4, PUM13, CAMBP25, AT1G73660, SEOa, AT4G30450, AT1G52050, COL5, XTH21, LHY, AT3G26610, AT5G01210, RPT2, AT3G13510, AT2G34350,
ATSBT5.2, AT3G15356, EXL3, GSTF14, AT5G39590, AT2G04795, AT1G61740, SUR1, IIL1, AT4G25170, ATB2, AT4G25620, CIPK3, PKS1, RDR2, BT1, ECS1, AT1G24290, AGP30, GLL22, AT2G44220, DELTA-TIP, CYP83B1, CYP81F4, MAM1,
HMA2, CYP735A2, WRKY48, FDH, AT5G01740, WRKY53, delta-ADR, BCA4, PEN1, AT5G58900, AT4G21870, AT4G29905, AT5G64100, OASA1, AT1G05710, ASML2, GSTU19, AT1G30730, LSU2, SBP2, AT1G64190, CAT2, CDF1, BIA1, GH9B13,
MYB59, AT5G43180, scpl35, CLV1, KTI1, AT3G51950, AT2G40460, PMEPCRA, DJ1F, AT5G14120, AT4G26920, AT5G40450, BLH1, MIPS3, AT1G66430, LBD37, PHO1;H1, AT3G16350, PAP2, MTO1, APR2, MYB48, AT3G15460, FD3, GA3,
mSFC1, IPMI1, AT4G16260, AT3G01260, RVE2, AT1G72190, SULTR3;5, CYP710A3, AT5G44380, AT5G51970, UPI, AT2G28780, PIP1A, CYP707A3, ELP, SLAH1, AT1G04680, AT1G49570, ATP-PRT1, BGAL4, GGH1, APT3, MDAR6, AT5G13980, NAI2,
AT1G67860, XYL1, AT5G64250, PSK2, PHT2;1, AT2G43610, CYP78A8, CYP79B2, AT5G54370, AT1G69526, MEE59, BCAT4, JAL33, PMEAMT, TLP9, BXL1, AT5G57655, GAD2, HRS1, AT2G45290
